Gluconeogenesis
Organism: Solanum lycopersicum. WikiPathways WP2630.
Classified as: gluconeogenesis pathway; classic metabolic pathway

Metabolic pathway describing the synthesis of β-D-glucose-6-phosphate from malate.

This pathway has been manually created based on Lycocyc content

Steps of the pathway (the order is not curated; it follows the arrows of the diagram):
1. Fructose-1,6-bisphosphate leads to D-fructose-6-phosphate (catalysed by 3.1.3.11)
2. D-fructose-6-phosphate leads to β-D-glucose-6-phosphate (catalysed by 5.3.1.9)
3. Malate leads to Pyruvate (catalysed by 1.1.1.40)
4. Malate leads to Oxaloacetate (catalysed by 1.1.1.37)
5. Pyruvate leads to Phosphoenolpyruvate (catalysed by 2.7.9.2)
6. Phosphoenolpyruvate leads to 2-phosphoglycerate (catalysed by 2.7.9.2)
7. 2-phosphoglycerate leads to 3-phosphoglycerate (catalysed by 5.4.2.1)
8. 3-phosphoglycerate leads to 1,3-diphosphateglycerate (catalysed by 2.7.2.3)
9. 1,3-diphosphateglycerate leads to D-glyceraldehyde-3-phosphate (catalysed by 1.2.1.12)
10. Oxaloacetate leads to Phosphoenolpyruvate (catalysed by 4.1.1.49)

Small molecules: Malate (CHEBI:30797), Oxaloacetate (CHEBI:30744), Pyruvate (CHEBI:32816), Phosphoenolpyruvate (PubChem-compound 3374), 2-phosphoglycerate (CHEBI:17835), 3-phosphoglycerate (CHEBI:17794), 1,3-diphosphateglycerate (CHEBI:16001), D-glyceraldehyde-3-phosphate (CHEBI:17138), Dihydroxyacetone phosphate Acyl Ester (CHEBI:16108), Fructose-1,6-bisphosphate (CHEBI:16905), D-fructose-6-phosphate (PubChem-compound 3385), β-D-glucose-6-phosphate (CHEBI:17719)